calcidiol 1-monooxygenase
Rhea reaction RHEA:20573

Enzyme classification: EC 1.14.15.18, calcidiol 1-monooxygenase
Equation: calcidiol + 2 reduced [adrenodoxin] + O2 + 2 H(+) = calcitriol + 2 oxidized [adrenodoxin] + H2O
Participants:
- calcidiol: CHEBI:17933; formula C27H44O2, charge 0; SMILES C=C1CC[C@H](O)C/C1=C/C=C1\CCC[C@]2(C)[C@@H]([C@H](C)CCCC(C)(C)O)CC[C@@H]12
- O2 [dioxygen]: CHEBI:15379; formula O2, charge 0; SMILES O=O
- 2 x reduced [adrenodoxin]: GENERIC:9998; reactive part [2Fe-2S](1+) (CHEBI:33738)
- 2 x H(+) [hydron]: CHEBI:15378; formula H, charge 1; SMILES [H+]
- calcitriol: CHEBI:17823; formula C27H44O3, charge 0; SMILES C=C1/C(=C\C=C2/CCC[C@]3(C)[C@@H]([C@H](C)CCCC(C)(C)O)CC[C@@H]23)C[C@@H](O)C[C@@H]1O
- H2O [water]: CHEBI:15377; formula H2O, charge 0; SMILES O
- 2 x oxidized [adrenodoxin]: GENERIC:9999; reactive part [2Fe-2S](2+) (CHEBI:33737)
Reaction SMILES (left to right): [H][C@@]12CC[C@]([H])([C@H](C)CCCC(C)(C)O)[C@@]1(C)CCC/C2=C\C=C1\C[C@@H](O)CCC1=C.S1[Fe]S[Fe+]1.S1[Fe]S[Fe+]1.O=O.[H+].[H+]>>[H][C@@]12CC[C@]([H])([C@H](C)CCCC(C)(C)O)[C@@]1(C)CCC/C2=C\C=C1\C[C@@H](O)C[C@H](O)C1=C.S1[Fe+]S[Fe+]1.S1[Fe+]S[Fe+]1.[H]O[H]
Status: approved, chemically balanced.
Gene Ontology function: GO:0004498 calcidiol 1-monooxygenase activity
Cross-references: MetaCyc CALCIDIOL-1-MONOOXYGENASE-RXN; KEGG R03610

Enzymes curated in Swiss-Prot (3 proteins, 3 organisms):
- Homo sapiens (Human): CYP27B1, 25-hydroxyvitamin D-1 alpha hydroxylase, mitochondrial (O15528; physiological direction left-to-right; experimental; PMID:10518789, PMID:10566658, PMID:12050193, PMID:22862690, PMID:9486994)
- Mus musculus (Mouse): Cyp27b1, 25-hydroxyvitamin D-1 alpha hydroxylase, mitochondrial (O35084; physiological direction left-to-right; experimental; PMID:10092858, PMID:15972816)
- Rattus norvegicus (Rat): Cyp27b1, 25-hydroxyvitamin D-1 alpha hydroxylase, mitochondrial (O35132; by similarity)

Literature: PMID:4404596, PMID:11856765, PMID:9486994, PMID:12855575, PMID:10891358, PMID:15972816, PMID:22862690, PMID:15465040
